Ortholog: tryptophan N-monooxygenase
KEGG ortholog K11813
Symbol: CYP79B3
EC: 1.14.14.156

## Reactions catalysed
  L-Tryptophan + 2 [Reduced NADPH---hemoprotein reductase] + 2 Oxygen <=> Indole-3-acetaldehyde oxime + 2 [Oxidized NADPH---hemoprotein reductase] + CO2 + 3 H2O (R08160)

## Pathways
  Glucosinolate biosynthesis (map00966)
  Metabolic pathways (map01100)
  Biosynthesis of secondary metabolites (map01110)
  2-Oxocarboxylic acid metabolism (map01210)

## Modules
  Glucosinolate biosynthesis, tryptophan => glucobrassicin (M00370)

## Functional classification
  KEGG Orthology (KO) > Brite Hierarchies > Protein families: metabolism > Cytochrome P450
  Enzymes > 1. Oxidoreductases > 1.14  Acting on paired donors, with incorporation or reduction of molecular oxygen > 1.14.14  With reduced flavin or flavoprotein as one donor, and incorporation of one atom of oxygen into the other donor > 1.14.14.156  tryptophan N-monooxygenase
  Cytochrome P450 > Cytochrome P450, plant type > CYP79 family

## Genes in model organisms
  Arabidopsis thaliana (thale cress): CYP79B3

## References
  Hull AK et al. Arabidopsis cytochrome P450s that catalyze the first step of tryptophan-dependent indole-3-acetic acid biosynthesis. Proc Natl Acad Sci U S A 97:2379-84 (2000) doi:10.1073/pnas.040569997
